A drug

## Properties
Formula: C7H5NO3S
Exact mass: 182.9990
Mol weight: 183.19

## Efficacy
Pharmaceutic aid (sweetener)

The drug described above: Saccharin (JP18/NF)
KEGG drug D01085
Also called: Sweeta (TN)

## Classification
Drugs listed in the Japanese Pharmacopoeia > Chemicals

## Comment
Sweetener
Same as: C12283
Chemical structure group: DG01356
Product (DG01356): D02192<JP>

## Cross-references
CAS: 81-07-2
PubChem: 7848148
ChEBI: 32111
PDB-CCD: LSA[PDBj]
LigandBox: D01085
NIKKAJI: J3.855E
